Biogenesis of cytochrome c oxidases (SEED subsystem)

Functional roles, each with the reactions it catalyses.

Ferredoxin--NADP(+) reductase (EC 1.18.1.2)
  NADP + H+ + Reducedferredoxin <=> NADPH + Oxidizedferredoxin (rxn05937)
Heme O synthase, protoheme IX farnesyltransferase (EC 2.5.1.-) COX10-CtaB
  H2O + Heme + Farnesyldiphosphate <=> PPi + hemeO (rxn08707)

Class: Respiration